Reaction: H+ + NADPH + O2 + Benzpyrene <-> H2O + NADP+ + Benzo[a]pyrene-7,8-oxide (SABIO-RK)